Pathway: glutathione biosynthesis
Organism: Bos taurus (Bovine)

Class: Sulfur metabolism

Sub-pathway: glutathione from L-cysteine and L-glutamate
Step 1 of 2: Glutamate--cysteine ligase regulatory subunit, gene GCLM, UniProt Q2T9Y6
Step 2 of 2: Glutathione synthetase, gene GSS, UniProt Q5EAC2, EC 6.3.2.3
  gamma-L-glutamyl-L-cysteine + glycine + ATP => glutathione + ADP + phosphate + H(+) [RHEA:13557]
  gamma-L-glutamyl-(2S)-2-aminobutanoate + glycine + ATP => ophthalmate + ADP + phosphate + H(+) [RHEA:72075]
  Cofactors: Mg(2+)
  Function: Catalyzes the production of glutathione from gamma-glutamylcysteine and glycine in an ATP-dependent manner. Glutathione (gamma-glutamylcysteinylglycine, GSH) is the most abundant intracellular thiol in living aerobic cells and is required for numerous processes including the protection of cells against oxidative damage, amino acid transport, the detoxification of foreign compounds, the maintenance of protein sulfhydryl groups in a reduced state and acts as a cofactor for a number of enzymes. Participates in ophthalmate biosynthesis in hepatocytes (By similarity).
  Evidence for the pathway: by similarity
